# [D-Arg1,D-Trp7,9,Leu11]substance P
Type: peptide

Targets:
BB2 receptor [Grpr] (antagonist; pKi 5.0; rat; PMID 10353842)
BB2 receptor [GRPR] (antagonist; pIC50 5.8-6.1; human; PMID 19463875)